Identification and Characterization of the Interaction Between the Methyl-7-Guanosine Cap Maturation Enzyme RNMT and the Cap-Binding Protein eIF4E.
Source: Biofactoid, through Pathway Commons. Organism: Homo sapiens.
The pairs below are inferred automatically from reactions and complexes. Any citations are for those, not for the pair itself.

Relations between its molecules:
EIF4E interacts with RNMT [PMID 35831314].

Genes (2): EIF4E, RNMT